arylacetamide deacetylase
KEGG ortholog K13616
Symbol: AADAC
EC: 3.1.1.3

## Functional classification
* KEGG Orthology (KO) > Brite Hierarchies > Protein families: metabolism > Peptidases and inhibitors
* Enzymes > 3. Hydrolases > 3.1  Acting on ester bonds > 3.1.1  Carboxylic-ester hydrolases > 3.1.1.3  triacylglycerol lipase
* Peptidases and inhibitors > Serine peptidases > Family S9: prolyl oligopeptidase family

## Genes in model organisms
* Homo sapiens (human): AADAC
* Mus musculus (house mouse): Aadac
* Rattus norvegicus (rat): Aadac
* Danio rerio (zebrafish): aadac

## Cross-references
* GO: 0004806

## References
* Probst MR et al. Human liver arylacetamide deacetylase. Molecular cloning of a novel esterase involved in the metabolic activation of arylamine carcinogens with high sequence similarity to hormone-sensitive lipase. J Biol Chem 269:21650-6 (1994) PMID:8063807
* Watanabe A et al. Human arylacetamide deacetylase is a principal enzyme in flutamide hydrolysis. Drug Metab Dispos 37:1513-20 (2009) doi:10.1124/dmd.109.026567
